Curated lipid reactions of one Homo sapiens enzyme (SwissLipids):

- 1 3beta-hydroxyandrost-5-en-17-one + 1 3'-phosphoadenosine-5'-phosphosulfate => 1 H+ + 1 3beta-hydroxyandrost-5-en-17-one 3-sulfate + 1 adenosine 3',5'-bisphosphate [RHEA:51217]
- 1 3'-phosphoadenosine-5'-phosphosulfate + 1 (24S)-24-hydroxycholesterol => 1 adenosine 3',5'-bisphosphate + 1 H+ + 1 (24S)-hydroxycholesterol 3-sulfate [RHEA:52349]
- 1 3'-phosphoadenosine-5'-phosphosulfate + 1 cholesterol => 1 adenosine 3',5'-bisphosphate + 1 H+ + 1 cholesterol sulfate [RHEA:52369]
- 1 3'-phosphoadenosine-5'-phosphosulfate + 1 pregnenolone => 1 pregnenolone sulfate + 1 H+ + 1 adenosine 3',5'-bisphosphate [RHEA:52357]

Together, these records describe SULT2B1 (Sulfotransferase 2B1, O00204, 1), Homo sapiens.